MAP3K6: pathway-derived functional interactions
Reactome functional interaction network. Organism: Homo sapiens.

- MAP3K6 acts on [activation] MAP2K6.
- MAP3K6 is acted on by [catalysis] RAC1.
- MAP3K6 is functionally linked, without direction, to [same complex] MAP3K5.